EC 1.1.99.31: (S)-mandelate dehydrogenase (BRENDA) (part 2 of 2)

Sukumar, N.; Dewanti, A.R.; Mitra, B.; Mathews, F.S. High resolution structures of an oxidized and reduced flavoprotein. The water switch in a soluble form of (S)-mandelate dehydrogenase (2004), J. Biol. Chem., 279, 3749-3757.
Organisms: Pseudomonas putida
Substrates and products: (S)-mandelate + acceptor <=> 2-oxo-2-phenylacetate + reduced acceptor
kcat: 313 s-1 for 2-oxo-2-phenylacetate; 402 s-1 for (S)-Mandelate
Crystal structure: 1.35 A resolution structure of oxidized form and of the substrate-reduced form of MDH-GOX2, a chimeric mutant of (S)-mandelate dehydrogenase with residues 177-215 replaced by residues 176-195 of glycolate oxidase from spinach

Fewson, C.A.; Allison, N.; Hamilton, I.D.; Jardine, J.; Scott, A.J. Comparison of mandelate dehydrogenases from various strains of Acinetobacter calcoaceticus: similarity of natural and 'evolved' forms (1988), J. Gen. Microbiol., 134, 967-974.
Organisms: Acinetobacter calcoaceticus
Protein: wild-type strain NCIB 8250 has only L-mandelate dehydrogenase activity, some mutant strains evolve D-mandelate dehydrogenase activity
Substrates and products: (S)-mandelate + acceptor -> 2-oxo-2-phenylacetate + reduced acceptor (reduction of 2,6-dichloroindophenol in presence of N-methylphenazonium methosulfate)
Inhibitors (-): p-chloromercuribenzoate (10-20% inhibition at 0.01 mM)
Thermal stability: 30 °C (4 h, little change of activity of extract)
Names used: L-mandelate dehydrogenase; MDH

Lehoux, I.E.; Mitra, B. (S)-Mandelate dehydrogenase from Pseudomonas putida: mechanistic studies with alternate substrates and pH and kinetic isotope effects (1999), Biochemistry, 38, 5836-5848.
Organisms: Pseudomonas putida
Protein: mdlB (P20932) (strain ATCC 12633)
Substrates and products: (R,S)-2-hydroxy-3-butenoic acid + acceptor -> 2-oxo-3-butenoic acid + reduced acceptor (very low binding affinity for MDH); (R,S)-2-hydroxybutyrate + acceptor -> 2-oxobutyrate + reduced acceptor (slow substrate); (R,S)-2-hydroxybutyric acid + acceptor -> 2-oxo-3-butynoic acid + reduced acceptor (very low binding affinity for MDH); (R,S)-2-hydroxyhexanoate + acceptor -> 2-oxohexanoate + reduced acceptor; (R,S)-2-hydroxyisocaproate + acceptor -> 2-oxoisocaproate + reduced acceptor; (R,S)-2-hydroxyisovalerate + acceptor -> 2-oxo-isovalerate + reduced acceptor; (R,S)-2-hydroxyoctanoate + acceptor -> 2-oxooctanoate + reduced acceptor (slow substrate); (R,S)-2-hydroxyvalerate + acceptor -> 2-oxovalerate + reduced acceptor; (R,S)-3-indolelactate + acceptor -> 3-(1H-indol-2-yl)-2-oxopropanoate + reduced acceptor; (R,S)-3-phenyllactate + 2,6-dichlorophenolindophenol -> phenylpyruvate + reduced 2,6-dichlorophenolindophenol (slow substrate); (R,S)-indoleglycolate + acceptor -> indol-2-yl(oxo)acetate + reduced acceptor; (R,S)-mandelate + 2,6-dichlorophenolindophenol -> 2-oxo-2-phenylacetate + reduced 2,6-dichlorophenolindophenol; (R,S)-mandelate + ferricyanide -> 2-oxo-2-phenylacetate + ferrocyanide; 2-hydroxy-3-butynoate + acceptor -> 2-oxo-3-butynoate + reduced acceptor
Cofactors: FMN
Inhibitors (-): (R,S)-2-hydroxy-3-butynoic acid (irreversible inactivation); (S)-1-phenyl-1,2-ethanediol (competitive inhibitor); (S)-2-methoxy-2-phenylacetate (competitive inhibitor); (S)-3-phenyllactate (competitive inhibitor); 2-phenylacetate (competitive inhibitor)
Ki: 36 mM for (R,S)-2-hydroxy-3-butynoic acid (in 0.1 M potassium phosphate buffer, pH 7.5 at 20°C)
KM: 0.33 mM for (R,S)-mandelate (in 0.1 M potassium phosphate buffer, pH 7.5 at 20°C); 0.4 mM for (R,S)-indoleglycolate (in 0.1 M potassium phosphate buffer, pH 7.5 at 20°C); 0.75 mM for (R,S)-2-hydroxyoctanoate (in 0.1 M potassium phosphate buffer, pH 7.5 at 20°C); 0.9 mM for (R,S)-3-indolelactate (in 0.1 M potassium phosphate buffer, pH 7.5 at 20°C); 2 mM for DL-3-phenyllactate (in 0.1 M potassium phosphate buffer, pH 7.5 at 20°C); 4.3 mM for (R,S)-2-hydroxyisocaproate (in 0.1 M potassium phosphate buffer, pH 7.5 at 20°C); 4.9 mM for (R,S)-2-hydroxyhexanoate (in 0.1 M potassium phosphate buffer, pH 7.5 at 20°C); 9.5 mM for (R,S)-2-hydroxyisovalerate (in 0.1 M potassium phosphate buffer, pH 7.5 at 20°C); 15.3 mM for (R,S)-2-hydroxyvalerate (in 0.1 M potassium phosphate buffer, pH 7.5 at 20°C); 22 mM for (R,S)-2-hydroxy-3-butynoic acid (in 0.1 M potassium phosphate buffer, pH 7.5 at 20°C); 32 mM for (R,S)-2-hydroxybutyrate (in 0.1 M potassium phosphate buffer, pH 7.5 at 20°C)
Cloning: expressed in Escherichia coli
Purification: His6-tagged enzyme, Ni-resin column chromatography and Sephadex G-25 gel filtration
Names used: MDH

Dewanti, A.R.; Xu, Y.; Mitra, B. Esters of mandelic acid as substrates for (S)-mandelate dehydrogenase from Pseudomonas putida: implications for the reaction mechanism (2004), Biochemistry, 43, 1883-1890.
Organisms: Pseudomonas putida
Protein: mdlB (P20932)
Substrates and products: (S)-mandelate + 2 ferricyanide -> 2-oxo-2-phenylacetate + 2 ferrocyanide + 2 H+; ethyl-(S)-mandelate + acceptor -> ?; methyl-(S)-mandelate + acceptor -> ?; (S)-mandelamide, (S)-1-phenyl-2-propen-1-ol, (S)-1-phenyl-1,2-ethanediol, (S)-1-phenyl-2-propyn-1-ol, (R,S)-pantoyllactone, and (S)-1-phenyl-2,2,2-trifluoroethanol are no substrates
Cofactors: FMN (dependent)
Inhibitors (-): (S)-1-phenyl-1,2-ethanediol (weak inhibitor); (S)-1-phenyl-2,2,2-trifluoroethanol (competitive inhibitor); (S)-1-phenyl-2-propen-1-ol; (S)-1-phenyl-2-propyn-1-ol
Ki: 2.6 mM for (S)-1-phenyl-2,2,2-trifluoroethanol (wild type enzyme, at 20°C, in 0.1 M potassium phosphate, pH 7.5); 53.8 mM for (S)-1-phenyl-1,2-ethanediol (wild type enzyme, at 20°C, in 0.1 M potassium phosphate, pH 7.5)
KM: 0.12 mM for (S)-Mandelate (wild type enzyme, at 20°C, in 0.1 M potassium phosphate, pH 7.5); 2.7 mM for ethyl-(S)-mandelate (mutant enzyme R277K, at 20°C, in 0.1 M potassium phosphate, pH 7.5); 2.9 mM for ethyl-(S)-mandelate (wild type enzyme, at 20°C, in 0.1 M potassium phosphate, pH 7.5); 3.7 mM for ethyl-(S)-mandelate (mutant enzyme R277G, at 20°C, in 0.1 M potassium phosphate, pH 7.5); 5.6 mM for (S)-Mandelate (mutant enzyme R277K, at 20°C, in 0.1 M potassium phosphate, pH 7.5); 7.4 mM for methyl-(S)-mandelate (mutant enzyme R277G, at 20°C, in 0.1 M potassium phosphate, pH 7.5); 10.3 mM for methyl-(S)-mandelate (mutant enzyme R277K, at 20°C, in 0.1 M potassium phosphate, pH 7.5); 11.3 mM for methyl-(S)-mandelate (wild type enzyme, at 20°C, in 0.1 M potassium phosphate, pH 7.5); 17 mM for (S)-Mandelate (mutant enzyme R277G, at 20°C, in 0.1 M potassium phosphate, pH 7.5)
kcat: 0.23 s-1 for (S)-Mandelate (mutant enzyme R277G, at 20°C, in 0.1 M potassium phosphate, pH 7.5); 0.3 s-1 for ethyl-(S)-mandelate (mutant enzyme R277G, at 20°C, in 0.1 M potassium phosphate, pH 7.5); 2.3 s-1 for methyl-(S)-mandelate (mutant enzyme R277K, at 20°C, in 0.1 M potassium phosphate, pH 7.5); 2.5 s-1 for methyl-(S)-mandelate (mutant enzyme R277G, at 20°C, in 0.1 M potassium phosphate, pH 7.5); 2.6 s-1 for ethyl-(S)-mandelate (mutant enzyme R277K, at 20°C, in 0.1 M potassium phosphate, pH 7.5); 66 s-1 for (S)-Mandelate (mutant enzyme R277K, at 20°C, in 0.1 M potassium phosphate, pH 7.5); 151 s-1 for methyl-(S)-mandelate (wild type enzyme, at 20°C, in 0.1 M potassium phosphate, pH 7.5); 204 s-1 for ethyl-(S)-mandelate (wild type enzyme, at 20°C, in 0.1 M potassium phosphate, pH 7.5); 360 s-1 for (S)-Mandelate (wild type enzyme, at 20°C, in 0.1 M potassium phosphate, pH 7.5)
Variants: R277G (reduced activity compared to the wild type enzyme, the mutation at Arg277 has no influence on the binding affinity of ester substrates); R277K (reduced activity compared to the wild type enzyme, the mutation at Arg277 has no influence on the binding affinity of ester substrates)
Names used: MDH

Sukumar, N.; Dewanti, A.; Merli, A.; Rossi, G.L.; Mitra, B.; Mathews, F.S. Structures of the G81A mutant form of the active chimera of (S)-mandelate dehydrogenase and its complex with two of its substrates (2009), Acta Crystallogr. Sect. D, 65, 543-552.
Organisms: Pseudomonas putida
Protein: mdlB (P20932)
Substrates and products: (S)-mandelate + acceptor -> benzoylformate + reduced acceptor; 2-hydroxyoctanoate + acceptor -> ? + reduced acceptor; 3-indolelactate + acceptor -> ? + reduced acceptor; mandelate + acceptor -> 2-oxo-2-phenylacetate + reduced acceptor
Cofactors: FMN
KM: 0.04 mM for Mandelate (mutant G81A of chimera MDH-GOX2); 0.09 mM for Mandelate (chimera MDH-GOX2); 0.13 mM for 3-indolelactate (mutant G81A of chimera MDH-GOX2); 0.14 mM for 2-Hydroxyoctanoate (mutant G81A); 0.17 mM for 3-indolelactate (mutant G81A); 0.24 mM for Mandelate (wild-type enzyme); 0.24 mM for Mandelate (mutant G81A); 0.29 mM for 2-Hydroxyoctanoate (chimera MDH-GOX2); 0.57 mM for 2-Hydroxyoctanoate (mutant G81A of chimera MDH-GOX2); 0.64 mM for 3-indolelactate (chimera MDH-GOX2); 0.8 mM for 2-Hydroxyoctanoate (wild-type enzyme); 0.9 mM for 3-indolelactate (wild-type enzyme)
kcat: 0.3 s-1 for 2-Hydroxyoctanoate (mutant G81A); 0.3 s-1 for 3-indolelactate (mutant G81A); 0.42 s-1 for 2-Hydroxyoctanoate (mutant G81A of chimera MDH-GOX2); 0.5 s-1 for 2-Hydroxyoctanoate (wild-type enzyme); 1 s-1 for 3-indolelactate (wild-type enzyme); 1 s-1 for 2-Hydroxyoctanoate (chimera MDH-GOX2); 1.4 s-1 for 3-indolelactate (mutant G81A of chimera MDH-GOX2); 2.3 s-1 for Mandelate (mutant G81A of chimera MDH-GOX2); 3.9 s-1 for 3-indolelactate (chimera MDH-GOX2); 15.2 s-1 for Mandelate (mutant G81A); 205 s-1 for Mandelate (chimera MDH-GOX2); 350 s-1 for Mandelate (wild-type enzyme)
Variants: G81A (mutation in the catalytically similar chimera MDH-GOX2 (mandelate dehydrogenase/glycolate oxidase), mutant has lower reactivity with substrate); G81A (wild type, mutant has lower reactivity with substrate)
Crystal structure: mutant G81A of the catalytically similar, soluble chimera MDH-GOX2 (mandelate dehydrogenase/glycolate oxidase)
Names used: (S)-mandelate dehydrogenase

Wang, P.; Yang, J.; Jiang, L.; Feng, J.; Yang, C.; Li, D. A bi-enzymatic system for efficient enantioselective bioconversion of racemic mandelic acid (2013), J. Mol. Catal. B, 94, 47-50.
Organisms: Pseudomonas aeruginosa
Natural substrates and products: (S)-mandelate + 2 ferricyanide -> benzoylformic acid + 2 ferrocyanide + 2 H+
Cofactors: FMN
KM: 0.92 mM for (S)-Mandelate (at pH 6.5 and 30°C); 3.87 mM for ferricyanide (at pH 6.5 and 30°C)
Specific activity: 2.68 µmol/min/mg (crude extract, at pH 6.5 and 30°C); 20.5 µmol/min/mg (after 7.65fold purification, at pH 6.5 and 30°C)
pH optimum: 6.5
Temperature optimum: 30 °C
Temperature range: 20-40 °C (about 58% activity at 20°C, about 50% activity at 40°C)
Thermal stability: 30 °C (the remaining activity after treatment in 50 mM potassium phosphate buffer (pH 6.5) at 30°C was 92% for 15 h)
Cloning: expressed in Escherichia coli BL21(DE3) cells
Purification: Toyopearl DEAE-650M column chromatography
Names used: SMDH

Mazurenko, I.; Ghach, W.; Kohring, G.W.; Despas, C.; Walcarius, A.; Etienne, M. Immobilization of membrane-bounded (S)-mandelate dehydrogenase in sol-gel matrix for electroenzymatic synthesis (2015), Bioelectrochemistry, 104, 65-70.
Organisms: Pseudomonas putida, Pseudomonas putida DSM 291
Natural substrates and products: (S)-mandelate + FMN -> phenylglyoxylate + FMNH2 [Pseudomonas putida, Pseudomonas putida DSM 291]
Names used: SManDH [Pseudomonas putida]

Chen, X.; Yang, C.; Wang, P.; Zhang, X.; Bao, B.; Li, D.; Shi, R. Stereoselective biotransformation of racemic mandelic acid using immobilized laccase and (S)-mandelate dehydrogenase (2017), Bioresour. Bioproc., 4, 2-2.
Organisms: Escherichia coli
Natural substrates and products: (S)-mandelate + FMN -> benzoylformic acid + FMNH2
KM: 0.27 mM for (S)-Mandelate (chitosan-immobilized enzyme, at pH 3.4 and 45°C)
pH optimum: 3.4 (chitosan-immobilized enzyme)
Temperature optimum: 45 °C (chitosan-immobilized enzyme)
Purification: Toyopearl DEAE-650 M column chromatography
Names used: SMDH

Sukumar, N.; Liu, S.; Li, W.; Mathews, F.S.; Mitra, B.; Kandavelu, P. Structure of the monotopic membrane protein (S)-mandelate dehydrogenase at 2.2 A resolution (2018), Biochimie, 154, 45-54 .
Organisms: Pseudomonas putida
Protein: mdlB (P20932)
Natural substrates and products: (S)-mandelate + acceptor -> phenylglyoxylate + reduced acceptor
Function: metabolism (the enzyme catalyzes a steps in the mandelate pathway)
Localisation: membrane
Crystal structure: sitting drop method
Names used: MDH